The TGFBeta-induced canonical SMAD and noncanonical signaling pathways
Targeting TGFβ signal transduction for cancer therapy. Sijia Liu, et al. Signal Transduct Target Ther. 2021;6:8. PMC7791126, F3

Schematic of the TGFβ-induced canonical SMAD and noncanonical signaling pathways. a TβRIII presents TGFβ to TβRII. Thereafter, ligand occupied TβRII recruits and phosphorylates TβRI to trigger intracellular TGFβ signaling pathways. In the canonical pathway, activated TβRI phosphorylates SMAD2/3 and stimulates the formation of heteromeric complexes with SMAD4. These complexes are translocated into the nucleus and regulate target gene expression. One of the TGFβ/SMAD-induced target genes is SMAD7, of which the gene product participates in a negative feedback loop to regulate the duration and intensity of TGFβ signaling by recruiting E3 ubiquitin ligase SMURF to TβRI. b TGFβ pathway target genes relevant for tumor suppression are listed in green, and the target genes that encode proteins involved in the tumor promotion are listed in red. c TGFβ can also activate many noncanonical pathways, including RHO, JNK, p38, NF-κB, AKT, and ERK signaling components

Text mining of the figure suggests these Homo sapiens genes: SMAD2, GRB2, SMAD3, RHO, TRAF6, TRAF4, SMAD7, SMAD4, MTOR, FAS, BMF, FOXP3, IL11, MMP9, MMP2, CDC25A, ID1, E2F1, BCL2, GATA3, IFNG, MICA
